L-cysteine biosynthesis in Clostridium pasteurianum

Class: Amino-acid biosynthesis

Sub-pathway: L-cysteine from L-serine
Step 2 of 2: Cysteine synthase, gene cysK, UniProt P81340, EC 2.5.1.47
  O-acetyl-L-serine + hydrogen sulfide = L-cysteine + acetate [RHEA:14829]
  Cofactors: pyridoxal 5'-phosphate
